Signalling family: Signaling by Endothelin
Organism: Homo sapiens
Source: CellPhoneDB v5

Ligand -> receptor pairs (+ joins subunits):
1. EDN1 -> EDNRB (ligand-receptor)
2. EDN1 -> EDNRA (ligand-receptor)
3. EDN3 -> EDNRB (ligand-receptor)
4. EDN3 -> EDNRA (ligand-receptor)
5. EDN2 -> EDNRB (ligand-receptor)
6. EDN2 -> EDNRA (ligand-receptor)

Ligand-side genes: EDN1 (Endothelin-1); EDN2 (Endothelin-2); EDN3 (Endothelin-3)
Receptor genes: EDNRA (Endothelin-1 receptor); EDNRB (Endothelin receptor type B)